MNXR154241: Acyl CoA dehydrogenase 4 acetylthiobutanoyl CoA

Reaction: 4 acetylthiobut 2 enoyl CoA + FADH2 = 4 Acetylthiobutanoyl CoA + FAD
Not balanced or not checked.

The same reaction in each source database:
- BiGG ACOAD21f (Acyl CoA dehydrogenase 4 acetylthiobutanoyl CoA): Flavin adenine dinucleotide reduced + 4 acetylthiobut 2 enoyl CoA = Flavin adenine dinucleotide oxidized + 4 Acetylthiobutanoyl CoA
